Reaction: beta-D-GlcpNAc-(1->4)-beta-D-GlcpA (MNXM731994) = Hyaluronan (MNXM738291) + H2O (WATER)
Not balanced or not checked.
Compounds:
- beta-D-GlcpNAc-(1->4)-beta-D-GlcpA (MNXM731994; chebi:150712), C14H23NO12, charge 0, SMILES CC(=O)N[C@H]1[C@H](O[C@H]2[C@H](O)[C@@H](O)[C@H](O)O[C@@H]2C(=O)O)O[C@H](CO)[C@@H](O)[C@@H]1O
- Hyaluronan (MNXM738291; seedM:cpd27261), C28H40N2O23*2, charge -2, SMILES [*]O[C@@H]1O[C@H](C(=O)[O-])[C@@H](O[C@@H]2O[C@H](CO)[C@@H](O)[C@H](O[C@@H]3O[C@H](C(=O)[O-])[C@@H](O[C@@H]4O[C@H](CO)[C@@H](O)[C@H](O[*])[C@H]4NC(C)=O)[C@H](O)[C@H]3O)[C@H]2NC(C)=O)[C@H](O)[C@H]1O
- H2O (WATER; mnx:WATER), H2O, charge 0, SMILES [H]O[H]

The same reaction in each source database:
- ModelSEED: H2O + Hyaluronan = Hyaluronate

Names: hyaluronoglucosaminidase; 3.2.1.35-RXN.c; chondroitinase; chondroitinase I; hyaluronate 4-glycanohydrolase; hyaluronidase; hyaluronoglucosidase; 3.2.1.35-RXN.l; 3.2.1.35-RXN.n
EC numbers: 3.2.1.35 (hyaluronoglucosaminidase)
Source identifiers: ModelSEED rxn17957, ModelSEED rxn17958, ModelSEED rxn37974
MetaNetX MNXR174353
